Recon3D: Pyrimidine synthesis
Organism: Homo sapiens
24 reactions and 22 genes.

- Ubiquinone-10 [mitochondrion] + (S)-Dihydroorotate [cytosol] -> Ubiquinol-10 [mitochondrion] + Orotate [cytosol]. Dihydoorotic Acid Dehydrogenase (Quinone 10) (EC 1.3.3.1), encoded by DHODH. PMID 10727948, 9693067. _06-15-05 - EC 1.3.3.1 IT based on Bader et al, 1998, Prot. Expr. Purif,., 13,414-422  (I guess it is ubiquinone but i am not sure ) (needs FMN as cofactor) v(enzyme is located in inner-membrane of mitochondria, reaction take place in cytosol (Fig. 8 Rawls et al PMID: 10727948 )
- Diphosphate + Orotidine 5'-Phosphate <-> Orotate + 5-Phospho-Alpha-D-Ribose 1-Diphosphate in the cytosol. Orotate Phosphoribosyltransferase (EC 2.4.2.10), encoded by UMPS. PMID 3279416, 6574608, 6893554, 9042911.
- Uracil + 5-Phospho-Alpha-D-Ribose 1-Diphosphate -> Diphosphate + Uridine-5'-Monophosphate in the cytosol. Uracil Phosphoribosyltransferase (EC 2.4.2.9), encoded by UPRT.
- ATP + Uridine -> H+ + ADP + Uridine-5'-Monophosphate in the cytosol. Uridine Kinase (ATP:Uridine) (EC 2.7.1.48), encoded by UCK2 or UCK1 or UCKL1. PMID 11306702, 12199906, 8812458.
- Deoxyadenosine Triphosphate + Deoxythymidine-5'-Phosphate <-> Deoxyadenosine Diphosphate + Deoxythymidine-5'-Diphosphate in the mitochondrion. DTMP Kinase (EC 2.7.4.9), no gene assigned. PMID 8024690.
- Deoxyadenosine Triphosphate + Deoxythymidine-5'-Diphosphate <-> Deoxyadenosine Diphosphate + Deoxythymidine-5'-Triphosphate in the mitochondrion. Nucleoside-Diphosphate Kinase (EC 2.7.4.6), encoded by NME4. PMID 3026468.
- Deoxyadenosine Triphosphate + Deoxythymidine-5'-Phosphate <-> Deoxyadenosine Diphosphate + Deoxythymidine-5'-Diphosphate in the nucleus. DTMP Kinase (EC 2.7.4.9), no gene assigned. PMID 8024690. IT - fixed proton
- Deoxyadenosine Triphosphate + Deoxythymidine-5'-Diphosphate <-> Deoxyadenosine Diphosphate + Deoxythymidine-5'-Triphosphate in the nucleus. Nucleoside-Diphosphate Kinase (EC 2.7.4.6), encoded by NME1 or NME2. PMID 3026468.
- Deoxyadenosine Triphosphate + Deoxythymidine-5'-Diphosphate <-> Deoxyadenosine Diphosphate + Deoxythymidine-5'-Triphosphate in the cytosol. Nucleoside-Diphosphate Kinase (EC 2.7.4.6), no gene assigned. PMID 3026468.
- H+ + Phosphoenolpyruvate + Deoxythymidine-5'-Diphosphate <-> Pyruvate + Deoxythymidine-5'-Triphosphate in the cytosol. Pyruvate Kinase (EC 2.7.1.40), encoded by PKM. PMID 10585400, 8967971.
- Uridine-5'-TrIphosphate + Reduced Thioredoxin <-> H2O + Deoxyuridine-5'-Triphosphate + Oxidized Thioredoxin in the mitochondrion. Ribonucleoside-Diphosphate Reductase (EC 1.17.4.1), no gene assigned. PMID 6997299, 8483833.
- Uridine-5'-TrIphosphate + Reduced Thioredoxin <-> H2O + Deoxyuridine-5'-Triphosphate + Oxidized Thioredoxin in the nucleus. Ribonucleoside-Diphosphate Reductase (EC 1.17.4.1), encoded by RRM2B. PMID 6997299, 8483833.
- Deoxyguanosine-5'-Triphosphate + Deoxyuridine <-> H+ + Deoxyguanosine-5'-Diphosphate + Deoxyuridine-5'-Monophosphate in the cytosol. Thymidine Kinase (EC 2.7.1.21), no gene assigned. PMID 11812127.
- Deoxyguanosine-5'-Triphosphate + Deoxyuridine <-> H+ + Deoxyguanosine-5'-Diphosphate + Deoxyuridine-5'-Monophosphate in the mitochondrion. Thymidine Kinase (EC 2.7.1.21), encoded by TK2. PMID 11812127.
- ATP + Deoxythymidine-5'-Phosphate -> ADP + Deoxythymidine-5'-Diphosphate in the mitochondrion. DTMP Kinase in Mitochondria (EC 2.7.4.12, 2.7.4.13, 2.7.4.9), encoded by DTYMK. PMID 17403938.
- Iinosine-5'-Triphosphate + Uridine -> H+ + Inosine-5'-Diphosphate + Uridine-5'-Monophosphate in the cytosol. Urik3 (EC 2.7.1.48), no gene assigned. PMID 22041191. taken from adipocyte model
- H2O + 2 ATP + Bicarbonate + L-Glutamine -> 2 H+ + 2 ADP + Orthophosphate + L-Glutamate + Carbamoyl Phosphate in the cytosol. Carbamoyl-Phosphate Synthase (Glutamine-Hydrolysing) (EC 6.3.5.5), encoded by CAD.
- L-Aspartate + Carbamoyl Phosphate <-> H+ + Orthophosphate + N-Carbamoyl-L-Aspartate in the cytosol. Aspartate Carbamoyltransferase (Reversible) (EC 2.1.3.2), encoded by CAD. PMID 2565865, 8619816.
- H2O + (S)-Dihydroorotate <-> H+ + N-Carbamoyl-L-Aspartate in the cytosol. Dihydroorotase (EC 3.5.2.3), encoded by CAD. PMID 2565865, 8619816.
- H2O + ATP + L-Glutamine + Uridine-5'-TrIphosphate -> 2 H+ + ADP + Orthophosphate + L-Glutamate + Cytidine-5'-Triphosphate in the cytosol. CTP Synthase (Glutamine) (EC 6.3.4.2), encoded by CTPS1 or CTPS2.
- H+ + Orotidine 5'-Phosphate -> CO2 + Uridine-5'-Monophosphate in the cytosol. Orotidine-5'-Phosphate Decarboxylase (EC 4.1.1.23), encoded by UMPS. PMID 3279416, 6574608, 6893554, 9042911.
- GTP + Cytidine -> H+ + GDP + Cytidine 5'-Monophosphate in the cytosol. HMR_4182 (EC 2.7.1.-), encoded by FAM20B or FN3KRP or NOL9 or FN3K or FGGY.
- H2O + H+ + Deoxycytidine-5'-Triphosphate -> Ammonium + Deoxyuridine-5'-Triphosphate in the cytosol. DCTP Deaminase (EC 3.5.4.13), no gene assigned.
- H2O + Pseudouridine 5'-Phosphate <-> Uracil + Alpha-D-Ribose 5-Phosphate in the cytosol. Uracil Hydro-Lyase (Adding D-Ribose 5-Phosphate;Pseudouridine-5'-Phosphate-Forming) (EC 4.2.1.70), encoded by RPUSD4.